Organism: Homo sapiens
Source: PhosphoSitePlus regulatory sites

Modified sites with a known effect (1):
- S1278 phosphorylation: GRRPKSEsQGNATKN | process: cell cycle regulation; chromatin organization, altered | PMID 36469004

Protein: PDS5A (PDS5 cohesin associated factor A)
Protein type: Cell cycle regulation
UniProt: Q29RF7
